Pathway: isopentenyl diphosphate biosynthesis via DXP pathway
Organism: Rhizobium rhizogenes (strain K84 / ATCC BAA-868) (Agrobacterium radiobacter)

Class: Isoprenoid biosynthesis

Sub-pathway: isopentenyl diphosphate from 1-deoxy-D-xylulose 5-phosphate
Step 1 of 6: 1-deoxy-D-xylulose 5-phosphate reductoisomerase, gene dxr (Arad_4263), UniProt B9JBW0, EC 1.1.1.267
  1-deoxy-D-xylulose 5-phosphate + NADPH + H(+) => 2-C-methyl-D-erythritol 4-phosphate + NADP(+) [RHEA:13717]
  Cofactors: Mg(2+), Mn(2+)
  Function: Catalyzes the NADPH-dependent rearrangement and reduction of 1-deoxy-D-xylulose-5-phosphate (DXP) to 2-C-methyl-D-erythritol 4-phosphate (MEP).
  Evidence for the pathway: by sequence model
Step 2 of 6: Bifunctional enzyme IspD/IspF, gene ispDF (Arad_2262), UniProt B9JF01, EC 2.7.7.60, 4.6.1.12
  2-C-methyl-D-erythritol 4-phosphate + CTP + H(+) = 4-CDP-2-C-methyl-D-erythritol + diphosphate [RHEA:13429]
  4-CDP-2-C-methyl-D-erythritol 2-phosphate = 2-C-methyl-D-erythritol 2,4-cyclic diphosphate + CMP [RHEA:23864]
  Cofactors: a divalent metal cation
  Function: Bifunctional enzyme that catalyzes the formation of 4-diphosphocytidyl-2-C-methyl-D-erythritol from CTP and 2-C-methyl-D-erythritol 4-phosphate (MEP) (IspD), and catalyzes the conversion of 4-diphosphocytidyl-2-C-methyl-D-erythritol 2-phosphate (CDP-ME2P) to 2-C-methyl-D-erythritol 2,4-cyclodiphosphate (ME-CPP) with a corresponding release of cytidine 5-monophosphate (CMP) (IspF).
  Evidence for the pathway: by sequence model
Step 4 of 6: Bifunctional enzyme IspD/IspF, gene ispDF (Arad_2262), UniProt B9JF01, EC 2.7.7.60, 4.6.1.12
  2-C-methyl-D-erythritol 4-phosphate + CTP + H(+) = 4-CDP-2-C-methyl-D-erythritol + diphosphate [RHEA:13429]
  4-CDP-2-C-methyl-D-erythritol 2-phosphate = 2-C-methyl-D-erythritol 2,4-cyclic diphosphate + CMP [RHEA:23864]
  Cofactors: a divalent metal cation
  Function: Bifunctional enzyme that catalyzes the formation of 4-diphosphocytidyl-2-C-methyl-D-erythritol from CTP and 2-C-methyl-D-erythritol 4-phosphate (MEP) (IspD), and catalyzes the conversion of 4-diphosphocytidyl-2-C-methyl-D-erythritol 2-phosphate (CDP-ME2P) to 2-C-methyl-D-erythritol 2,4-cyclodiphosphate (ME-CPP) with a corresponding release of cytidine 5-monophosphate (CMP) (IspF).
  Evidence for the pathway: by sequence model
Step 5 of 6: 4-hydroxy-3-methylbut-2-en-1-yl diphosphate synthase (flavodoxin), gene ispG (Arad_4692), UniProt B9JE02, EC 1.17.7.3
  (2E)-4-hydroxy-3-methylbut-2-enyl diphosphate + oxidized [flavodoxin] + H2O + 2 H(+) = 2-C-methyl-D-erythritol 2,4-cyclic diphosphate + reduced [flavodoxin] [RHEA:43604]
  Cofactors: [4Fe-4S] cluster
  Function: Converts 2C-methyl-D-erythritol 2,4-cyclodiphosphate (ME-2,4cPP) into 1-hydroxy-2-methyl-2-(E)-butenyl 4-diphosphate.
  Evidence for the pathway: by sequence model
Step 6 of 6: 4-hydroxy-3-methylbut-2-enyl diphosphate reductase, gene ispH (Arad_1244), UniProt B9JAQ2, EC 1.17.7.4
  isopentenyl diphosphate + 2 oxidized [2Fe-2S]-[ferredoxin] + H2O = (2E)-4-hydroxy-3-methylbut-2-enyl diphosphate + 2 reduced [2Fe-2S]-[ferredoxin] + 2 H(+) [RHEA:24488]
  dimethylallyl diphosphate + 2 oxidized [2Fe-2S]-[ferredoxin] + H2O = (2E)-4-hydroxy-3-methylbut-2-enyl diphosphate + 2 reduced [2Fe-2S]-[ferredoxin] + 2 H(+) [RHEA:24825]
  Cofactors: [4Fe-4S] cluster
  Evidence for the pathway: by sequence model
